Participants:
- (3S)-hydroxyeicosanoyl-CoA [(3S)-3-hydroxyicosanoyl-CoA(4−)]: CHEBI:87562; formula C41H70N7O18P3S, charge -4; SMILES CCCCCCCCCCCCCCCCC[C@H](O)CC(=O)SCCNC(=O)CCNC(=O)[C@H](O)C(C)(C)COP(=O)([O-])OP(=O)([O-])OC[C@H]1O[C@@H](n2cnc3c(N)ncnc32)[C@H](O)[C@@H]1OP(=O)([O-])[O-]
- (2E)-eicosenoyl-CoA [trans-2-icosenoyl-CoA(4−)]: CHEBI:74691; formula C41H68N7O17P3S, charge -4; SMILES CCCCCCCCCCCCCCCCC/C=C/C(=O)SCCNC(=O)CCNC(=O)[C@H](O)C(C)(C)COP(=O)([O-])OP(=O)([O-])OC[C@H]1O[C@@H](n2cnc3c(N)ncnc32)[C@H](O)[C@@H]1OP(=O)([O-])[O-]
- H2O [water]: CHEBI:15377; formula H2O, charge 0; SMILES O
Reaction SMILES (left to right): CCCCCCCCCCCCCCCCC[C@H](O)CC(=O)SCCNC(=O)CCNC(=O)[C@H](O)C(C)(C)COP(=O)([O-])OP(=O)([O-])OC[C@H]1O[C@@H](N2C=NC3=C2N=CN=C3N)[C@H](O)[C@@H]1OP(=O)([O-])[O-]>>CCCCCCCCCCCCCCCCC/C=C/C(=O)SCCNC(=O)CCNC(=O)[C@H](O)C(C)(C)COP(=O)([O-])OP(=O)([O-])OC[C@H]1O[C@@H](N2C=NC3=C2N=CN=C3N)[C@H](O)[C@@H]1OP(=O)([O-])[O-].[H]O[H]
Status: approved, chemically balanced.

Enzymes curated in Swiss-Prot (4 proteins, 4 organisms):
- Homo sapiens (Human): HADHA, Trifunctional enzyme subunit alpha, mitochondrial (P40939; physiological direction right-to-left; curator inference; PMID:1550553, PMID:8135828, PMID:8163672)
- Mus musculus (Mouse): Hadha, Trifunctional enzyme subunit alpha, mitochondrial (Q8BMS1; physiological direction right-to-left; by similarity)
- Rattus norvegicus (Rat): Hadha, Trifunctional enzyme subunit alpha, mitochondrial (Q64428; physiological direction right-to-left; by similarity)
- Sus scrofa (Pig): HADHA, Trifunctional enzyme subunit alpha, mitochondrial (Q29554; physiological direction right-to-left; by similarity)

These participants make up RHEA:78591: (3S)-hydroxyeicosanoyl-CoA = (2E)-eicosenoyl-CoA + H2O
Gene Ontology function: GO:0018812 3-hydroxyacyl-CoA dehydratase activity
Specific form of: a long-chain (3S)-3-hydroxy fatty acyl-CoA = a long-chain (2E)-enoyl-CoA + H2O (RHEA:78915)
